Integration of gene expression with the proposed mechanistic pathway initiated by comfrey treatment leading to tumorigenesis
Analysis of gene expression changes in relation to toxicity and tumorigenesis in the livers of Big Blue transgenic rats fed comfrey (Symphytum officinale). Nan Mei, et al. BMC Bioinformatics. 2006;7(Suppl 2):S16-S16. PMC1683566, F5

Integration of gene expression with the proposed mechanistic pathway initiated by comfrey treatment leading to tumorigenesis. Responses in boxes represent gene expression observations and arrows in the boxes indicate direction of indicated response.

Possible Homo sapiens genes, matched automatically to the figure's text: GSTP1, GSTA3, CYP7A1, ABCC1, ABCC3, GSTM3, ABCB9, EDN1, MMP2, COL4A2, APP, PLAUR, S100A4, TEK, TNFSF10, TGFB1, SPP1, MAPK9, SERPINE1, ITGAV, CDKN1A, IER3, HMOX1, NOS2, CCNE1, INHBA, EGF, UGCG, CCR2, ADRB2, HGF, KRT2, KRT3, KRT4, KRT8, KRT5, KRT7, ATF3, AGT, IGF1, LIF, GADD45A, BCL2, XPC, GJB1, TIMP1
